GMP biosynthesis in Salmonella paratyphi B (strain ATCC BAA-1250 / SPB7)

Class: Purine metabolism

Sub-pathway: GMP from XMP (L-Gln route)
Step 1 of 1: GMP synthase [glutamine-hydrolyzing], gene guaA (SPAB_00435), UniProt A9N218, EC 6.3.5.2
  XMP + L-glutamine + ATP + H2O = GMP + L-glutamate + AMP + diphosphate + 2 H(+) [RHEA:11680]
  Function: Catalyzes the synthesis of GMP from XMP.
  Evidence for the pathway: by sequence model
